# Transferred to
EC 1.14.1.10
